ARNTL (Aryl hydrocarbon receptor nuclear translocator-like)
Signalling relations curated in SPIKE. Organism: Homo sapiens.
These proteins arebasic-helix-loop-helix PAS (bHLH-PAS) domain containing protein that forms a heterodimer with a second bHLH-PAS protein, Clock, or its ortholog, Npas2. This complex binds to E-box response elements.

- Family with members: BMAL1, BMAL2